MNXR169761: tetrahydrofolate synthase

Reaction: (6R)-5,10-methylenetetrahydrofolyl-(gamma-L-Glu)(n) (MNXM1088856) + ATP (MNXM3) + L-glutamate (MNXM741173) = (6R)-5,10-methylenetetrahydrofolyl-(gamma-L-Glu)(n+1) (MNXM1088857) + ADP (MNXM40333) + phosphate (MNXM9)
Not balanced or not checked.
Compounds:
- (6R)-5,10-methylenetetrahydrofolyl-(gamma-L-Glu)(n) (MNXM1088856; rheaP:13257)
- ATP (MNXM3; chebi:30616), C10H12N5O13P3, charge -4, SMILES NC1=NC=NC2=C1N=CN2[C@@H]1O[C@H](COP(=O)([O-])OP(=O)([O-])OP(=O)([O-])[O-])[C@@H](O)[C@H]1O
- L-glutamate (MNXM741173; chebi:29985), C5H8NO4, charge -1, SMILES [NH3+][C@@H](CCC(=O)[O-])C(=O)[O-]
- (6R)-5,10-methylenetetrahydrofolyl-(gamma-L-Glu)(n+1) (MNXM1088857; rheaP:13258)
- ADP (MNXM40333; chebi:456216), C10H12N5O10P2, charge -3, SMILES NC1=NC=NC2=C1N=CN2[C@@H]1O[C@H](COP(=O)([O-])OP(=O)([O-])[O-])[C@@H](O)[C@H]1O
- phosphate (MNXM9; chebi:43474), HO4P, charge -2, SMILES [H]OP(=O)([O-])[O-]
EC numbers: 6.3.2.17 (tetrahydrofolate synthase)

The same reaction in each source database:
- Rhea 51912: (6R)-5,10-methylenetetrahydrofolyl-(gamma-L-Glu)(n) + L-glutamate + ATP = (6R)-5,10-methylenetetrahydrofolyl-(gamma-L-Glu)(n+1) + ADP + phosphate + H(+)
